Organism: Saccharomyces cerevisiae S288C

Components:
MAD1 (Spindle assembly checkpoint component MAD1, UniProt P40957)
MAD2 (Mitotic spindle checkpoint component MAD2, UniProt P40958)

Evidence: physical interaction evidence used in manual assertion (ECO:0000353); intact:EBI-1268845
References: PMID 15951820, PMID 17038540

Complex: Mitotic spindle assembly checkpoint, MAD1-MAD2 complex
Complex Portal accession: CPX-961
Also called: Mad1-Mad2 core complex

Acts at the spindle checkpoint, in a surveillance mechanism that mediates a delay in the onset of anaphase, until all chromosomes are properly attached to the mitotic or meiotic spindle. Required for the checkpoint response to absence of spindle tension, localising only to unattached kinetochores but not to attached kinetochores that lack tension, and participate in a bipolar orientation defect signaling pathway. MAD2 adopts two distinct conformations; when unbound, it adopts an open conformation (O-Mad2) but upon binding to MAD1 (or CDC20, P26309), two beta-sheets move across the face of the protein to create the closed conformation (C-Mad2), with MAD1 now trapped within this fold. Upon mitotic entry, the Mad1-C-Mad2 core complex is recruited to kinetochores. Because Mad2 can dimerise, O-Mad2 from the cytosol can then be recruited to kinetochore-bound Mad1-C-Mad2. C-Mad2 within the Mad1-C-Mad2 core complex acts as a prion-like template, catalysing the conversion of additional O-Mad2 proteins to the closed conformation and in doing so binding Cdc20 (CPX-962).

Properties: MW = greater than 670 kDa.

Gene Ontology: kinetochore (GO:0000776); chromosome decondensation (GO:0051312); mitotic spindle assembly checkpoint (GO:0007094); attachment of mitotic spindle microtubules to kinetochore (GO:0051315); meiotic spindle assembly checkpoint (GO:0033316)